Organism: Homo sapiens

Receptors in cell-cell communication lists:
1. CCR4 (C-C chemokine receptor type 4): listed by Baccin 2019 (via LIANA), CellCall (via LIANA), CellChatDB (via LIANA), CellChatDB v2, CellPhoneDB (via LIANA), CellPhoneDB v5, CellTalkDB, Cellinker (via LIANA), ConnectomeDB2025, EMBRACE (via LIANA), Guide to Pharmacology (via LIANA), ICELLNET (via LIANA), ICELLNET v2, Kirouac 2010 (via LIANA), LIANA consensus, LRdb, NicheNet v1, NicheNet v2, OmniPath ligrecextra, Pavlicev 2017, Qiao 2014, Ramilowski 2015, connectomeDB2020, iTALK; CCL signalling; secreted signaling; KEGG: hsa04060; Signaling by Chemokines; ligand-receptor; Chemokine: CC; secreted ligand; literature supported; stimulation; cytokine; PMID 24218476, 22633458, 10699158, 9430724, 9933589, 9743322, 29637711
2. ACKR2 (Atypical chemokine receptor 2): listed by Baccin 2019 (via LIANA), CellChatDB (via LIANA), CellChatDB v2, CellTalkDB, Cellinker (via LIANA), ConnectomeDB2025, ICELLNET (via LIANA), ICELLNET v2, LIANA consensus, LRdb, NicheNet v1, NicheNet v2, OmniPath ligrecextra, Pavlicev 2017, connectomeDB2020; CCL signalling; secreted signaling; Chemokine: CC; secreted ligand; predicted; PMID 26740381, 22633458, 10699158, 25297873, 29637711
3. DPP4 (Dipeptidyl peptidase 4): listed by CellPhoneDB (via LIANA), CellPhoneDB v5, CellTalkDB, Cellinker (via LIANA), LIANA consensus, NicheNet v2, Qiao 2014; Signaling by Chemokines; ligand-receptor; PMID 24218476
4. ACKR1 (Atypical chemokine receptor 1): listed by Baccin 2019 (via LIANA), NicheNet v2
5. CCR7 (C-C chemokine receptor type 7): listed by NicheNet v1, NicheNet v2; predicted
6. ACKR4 (Atypical chemokine receptor 4): listed by ConnectomeDB2025; PMID 32480426
7. VCAM1 (Vascular cell adhesion protein 1): listed by NicheNet v1; predicted

Ligand: CCL22
Protein name: C-C motif chemokine 22